Pathway figure: Contact activation of FXII leads to its conversion to activated FXII (FXIIa), initiating the intrinsic coagulation pathway via conversion of factor XI (FXI) to factor XIa (FXIa), which in turn converts factor IX (FIX) to factor IXa (FIXa)
Paper: Severe Factor XII Deficiency in a Patient with Spontaneous Coronary Artery Dissection. Artemis Zormpa, et al. Int J Mol Sci. 2026 Apr;27(7). PMC13073069, F2

Caption: Contact activation of FXII leads to its conversion to activated FXII (FXIIa), initiating the intrinsic coagulation pathway via conversion of factor XI (FXI) to factor XIa (FXIa), which in turn converts factor IX (FIX) to factor IXa (FIXa). FIXa activates downstream pathways in the common coagulation pathway and ultimately leads to fibrin clot formation (blue). FXII facilitates the conversion of plasma prekallikrein (PK) to kallikrein (PKa), leading to the release of bradykinin, which promotes inflammation and increases vascular permeability (purple). FXII also links to fibrinolysis by facilitating plasminogen activation to plasmin, resulting in fibrin degradation (green). Together, FXII functions as a molecular hub integrating coagulation, inflammatory signalling, and fibrinolysis
